Caption: sEH inhibition enhances EET function. Conversion of EET to DHET by sEH is the main pathway of EET metabolism. This attenuates most functional effects of EETs, making sEH a logical target for increasing and prolonging the actions of EETs. sEH inhibition decreases DHET formation and leads to intracellular EET accumulation. This results in more EET incorporation into phospholipids and utilization by other metabolic pathways, including β-oxidation and chain-elongation. Functional responses are increased because of the larger amounts of intracellular unesterified EET and EET-containing phospholipids. Furthermore, more EET is released when intracellular phospholipids are hydrolyzed, maintaining the increased intracellular concentration of unesterified EET.
Paper: Arachidonic acid cytochrome P450 epoxygenase pathway. Arthur A. Spector. J Lipid Res. 2009 Apr;50(Suppl):S52-S56. PMC2674692, F2
Pathway figure: sEH inhibition enhances EET function
